4-Amino-2,6-dinitrotoluene + 3 NADH + 3 H+ <=> 2,4-Diamino-6-nitrotoluene + 3 NAD+ + 2 H2O
KEGG reaction R08046

[Equation]
4-Amino-2,6-dinitrotoluene + 3 NADH + 3 H+ <=> 2,4-Diamino-6-nitrotoluene + 3 NAD+ + 2 H2O

[Compounds]
- H2O (C00001, H2O)
- NAD+ (C00003, C21H28N7O14P2)
- NADH (C00004, C21H29N7O14P2)
- H+ (C00080, H)
- 4-Amino-2,6-dinitrotoluene (C16394, C7H7N3O4)
- 2,4-Diamino-6-nitrotoluene (C16396, C7H9N3O2)

[Substrate-product pairs]
- NAD+ / NADH (RC00001)
- 4-Amino-2,6-dinitrotoluene / 2,4-Diamino-6-nitrotoluene (RC01333)

[Pathways]
- Nitrotoluene degradation (map00633)
- Microbial metabolism in diverse environments (map01120)

[Enzymes]
- (EC 1.7.1.-)

[Comment]
- nitroreductase
